# dolichyl-D-xylosyl-phosphate:protein D-xylosyltransferase
KEGG reaction R03356

Equation
Dolichyl D-xylosyl phosphate + [Protein]-L-serine <=> Dolichyl phosphate + D-Xylosylprotein

Compounds
- Dolichyl phosphate (C00110, C20H37O4P(C5H8)n)
- Dolichyl D-xylosyl phosphate (C01191, C25H45O8P(C5H8)n)
- [Protein]-L-serine (C02189, C4H6N2O3R2)
- D-Xylosylprotein (C02399)

Substrate-product pairs
- Dolichyl phosphate / Dolichyl D-xylosyl phosphate (RC00005)
- [Protein]-L-serine / D-Xylosylprotein (RC00059)

Enzymes
- dolichyl-xylosyl-phosphate---protein xylosyltransferase (EC 2.4.2.33)

Cross-references
- RHEA: 18364
